Organism: Corynebacterium aurimucosum ATCC 700975
Source: RegPrecise 3
Regulator type: Transcription factor
Regulation mode: repressor
Size: 1 genes in 1 operons
Method: comparative genomics reconstruction; positions are relative to the first gene's start codon

Regulated operons:
- qacA. Site: GAAACTGTAACGACCGTTCGCTATAGTTTC at -35 (score 8). Genes: qacA (cauri_2196): Antiseptic resistance protein.

Regulon: QacR regulon
Biological process: Drug resistance
Regulator family: TetR
Regulator locus tag: cauri_2199
Regulog: QacR - Corynebacteriaceae
